Curated chemical-gene interactions, Comparative Toxicogenomics Database
Organism: Mus musculus

The compound results in increased activity of protein:
- Taar1 (PMID 19725810)

Interactions in context:
- [the compound results in increased activity of TAAR1 protein] which results in increased abundance of Cyclic AMP (PMID 19725810)

Compound: efaroxan (MeSH C062597)
